Ortholog: small nucleolar RNA SNR41
KEGG ortholog K14872
Symbol: SNR41

Genes in model organisms
  Saccharomyces cerevisiae (budding yeast): SNR41
